ZFHX3
Type: protein
Organism: Homo sapiens
Identifier: Q15911
Protein name: Zinc finger homeobox protein 3

Curated causal relations that act on it:
ATM (Serine-protein kinase ATM) up-regulates the activity of ZFHX3 by phosphorylation at Ser1180 (QEGGASSsQAEKELT).
  Evidence (PMID 21729327; Homo sapiens): Indeed, ATM phosphorylates ATBF1 at Ser1180 in HEK293T cells exposed to 10-Gy radiation [ xref ]. We also found in this study that ATBF1 mediated neuronal death is dependent on ATM signals because the blockage of ATM by treatment with ATM inhibitors, caffeine and KU55933, abolished ATBF1 functions in neuronal death.

TRIM25 (E3 ubiquitin/ISG15 ligase TRIM25) destabilizes ZFHX3 by polyubiquitination.
  Evidence (PMID 22452784; Homo sapiens, CWR22-Rv1 cell): In the present study we show that EFP (oestrogen-responsive finger protein) is an E3 ubiquitin ligase mediating oestrogen-induced ATBF1 protein degradation. Knockdown of EFP increases ATBF1 protein levels, whereas overexpression of EFP decreases ATBF1 protein levels.